Organism: Streptococcus mutans serotype c (strain ATCC 700610 / UA159)

Member: Glucose-1-phosphate thymidylyltransferase, gene rmlA (SMU_1461), UniProt P95778, EC 2.7.7.24
  dTTP + alpha-D-glucose 1-phosphate + H(+) = dTDP-alpha-D-glucose + diphosphate [RHEA:15225]
  Cofactors: Mg(2+)

Pathway: capsule polysaccharide biosynthesis (capsule biogenesis) in Streptococcus mutans serotype c (strain ATCC 700610 / UA159).
